A KEGG ortholog group

Reactions catalysed:
  12,18-Didecarboxysiroheme <=> Fe-coproporphyrin III (R12001)

Pathways:
  Porphyrin metabolism (map00860)
  Metabolic pathways (map01100)
  Biosynthesis of secondary metabolites (map01110)
  Biosynthesis of cofactors (map01240)

Modules:
  Heme biosynthesis, archaea, siroheme => heme (M00847)

This ortholog is Fe-coproporphyrin III synthase.
KEGG ortholog K22226
Symbol: ahbC

Cross-references:
  COG: COG0535

References:
  Kuhner M et al. The alternative route to heme in the methanogenic archaeon Methanosarcina barkeri. Archaea 2014:327637 (2014) doi:10.1155/2014/327637
